Acetylphosphate (cpd00196) in ModelSEED biochemistry

formula C2H3O5P, charge -2, mass 139.0; SMILES CC(=O)OP(=O)([O-])[O-]; InChIKey LIPOUNRJVLNBCD-UHFFFAOYSA-L

Synonyms: Acetyl phosphate; acetyl phosphate; acetyl-P; acetyl-phosphate

KEGG C00227; MetaCyc ACETYL-P; ChEBI 22191; BiGG actp

Formed in:
- O2 + Phosphate + Pyruvate + H+ => CO2 + H2O2 + Acetylphosphate (rxn00152, EC 1.2.3.3)
- Phosphate + Acetyl-CoA <=> CoA + Acetylphosphate (rxn00173, EC 2.3.1.8)
- ATP + Acetate <=> ADP + Acetylphosphate (rxn00225, EC 2.7.2.1, 2.7.2.15)
- PPi + Acetate <=> Phosphate + Acetylphosphate (rxn00230, EC 2.7.2.12)
- Phosphate + D-fructose-6-phosphate => H2O + Acetylphosphate + D-Erythrose4-phosphate (rxn00548, EC 4.1.2.22)
- Phosphate + D-Xylulose5-phosphate => H2O + Glyceraldehyde3-phosphate + Acetylphosphate (rxn01187, EC 4.1.2.22, 4.1.2.9)
- Phosphate + Sulfoacetaldehyde => Sulfite + Acetylphosphate (rxn03923, EC 2.3.3.15)
- H2O + 1.5 O2 + Phosphate + Pyruvate + H+ <=> CO2 + 2 H2O2 + Acetylphosphate (rxn10878)
- H2O + O2 + Phosphate + Pyruvate <=> CO2 + H2O2 + Acetylphosphate (rxn11175)
- Phosphate + beta-D-Fructose 6-phosphate => H2O + Acetylphosphate + D-Erythrose4-phosphate (rxn15060, EC 4.1.2.22)
- Phosphate + H+ + Sarcosine + Donor-H2 <=> H2O + Methanamine + Acetylphosphate + Acceptor (rxn41174, EC 1.4.4.-)
- Acetate + H+ => L-Ascorbate + Acetylphosphate (rxn45224)
- Phosphate + CPD-15709 => H2O + Acetylphosphate + D-Erythrose4-phosphate (rxn48739)
Consumed in:
- H2O + Acetylphosphate => Phosphate + Acetate + H+ (rxn00227, EC 3.6.1.7)
- L-Lysine + Acetylphosphate => Phosphate + H+ + N6-Acetyl-L-lysine (rxn01186, EC 2.3.1.32)
- NH3 + Acetylphosphate + trdox <=> Phosphate + Glycine + trdrd (rxn07207, EC 1.21.4.2)
- Methanamine + Acetylphosphate + trdox <=> Phosphate + Sarcosine + trdrd (rxn07208, EC 1.21.4.3)
- Acetylphosphate + (CH3)3N + trdox <=> Phosphate + BET + trdrd (rxn07209, EC 1.21.4.4)
- H2O + NH3 + Acetylphosphate + trdox <=> Phosphate + Glycine + H+ + trdrd (rxn11676, EC 1.21.4.2)
- H2O + Methanamine + Acetylphosphate + trdox <=> Phosphate + H+ + Sarcosine + trdrd (rxn11677, EC 1.21.4.3)
- H2O + Acetylphosphate + (CH3)3N + trdox <=> Phosphate + H+ + BET + trdrd (rxn11678, EC 1.21.4.4)
- H2O + Methanamine + Acetylphosphate + Ox-Thioredoxin <=> Phosphate + H+ + Sarcosine + Red-Thioredoxin (rxn17219, EC 1.21.4.3)
- H2O + Acetylphosphate + (CH3)3N + Ox-Thioredoxin <=> Phosphate + H+ + BET + Red-Thioredoxin (rxn17220, EC 1.21.4.4)
- L-Ascorbate + Acetylphosphate <=> Acetate + 2-phospho-L-ascorbate (rxn19206, EC 2.7.1.-)
- L-Lysine + Acetylphosphate => Phosphate + H+ + N6-acetyl-L-lysine (rxn20060, EC 2.3.1.32)
- H2O + Methanamine + Acetylphosphate => Phosphate + 3 H+ + Sarcosine (rxn24277, EC 1.4.4.-)
- NH3 + Acetylphosphate + Ox-Thioredoxin <=> Phosphate + Glycine + Red-Thioredoxin (rxn24309, EC 1.21.4.2)
- H2O + NH3 + Acetylphosphate + Ox-Thioredoxin <=> Phosphate + Glycine + H+ + Red-Thioredoxin (rxn47906, EC 1.21.4.2)
- H2O + Acetylphosphate + (CH3)3N + trdox <=> Phosphate + H+ + BET + thioredoxin-dithiol (rxn48714)
- H2O + NH3 + Acetylphosphate + trdox <=> Phosphate + Glycine + H+ + thioredoxin-dithiol (rxn48741)
- H2O + Methanamine + Acetylphosphate + trdox <=> Phosphate + H+ + Sarcosine + thioredoxin-dithiol (rxn48788)
- Acetylphosphate + L-lysyl-[protein] <=> Phosphate + H+ + N(6)-acetyl-L-lysyl-[protein] (rxn55690)